Organism: Homo sapiens

Ligands in cell-cell communication lists:
1. ZG16B (Pancreatic adenocarcinoma up-regulated factor): listed by Cellinker (via LIANA), ICELLNET v2; Innate immune: TLR; PMID 20802527

Receptor: CXCR4+TLR2